# CRD-mediated mRNA stability complex
Organism: Mus musculus
Complex Portal accession: CPX-1089
Also called: coding-region determinant of instability-mediated mRNA stability complex; coding-region instability determinant -mediated mRNA stability complex

mRNA-binding complex that binds to the coding-region determinant of instability (CRD). Stabilizes mRNA (e.g. Myc mRNA) by inhibiting poly(A) tail deadenylation and premature mRNA decay by polysome-associated endonucleases. Active mainly during embryogenesis and tumorigenesis.

Properties: Syncrip (Hnrnpq) interacts preferentially with poly(A) and poly(U) RNA sequences. Complex assembles directly on the mRNA.

Gene Ontology: negative regulation of nuclear-transcribed mRNA catabolic process, deadenylation-dependent decay (GO:1900152); positive regulation of cytoplasmic translation (GO:2000767); cytosol (GO:0005829); CRD-mediated mRNA stability complex (GO:0070937); sequence-specific mRNA binding (GO:1990825); CRD-mediated mRNA stabilization (GO:0070934)

Components:
messenger RNA (CHEBI:33699)
Dhx9 (ATP-dependent RNA helicase A, UniProt O70133)
Igf2bp1 (Insulin-like growth factor 2 mRNA-binding protein 1, UniProt O88477)
Ybx1 (Y-box-binding protein 1, UniProt P62960)
Syncrip (Heterogeneous nuclear ribonucleoprotein Q, UniProt Q7TMK9)
Hnrnpu (Heterogeneous nuclear ribonucleoprotein U, UniProt Q8VEK3)

Evidence: biological system reconstruction evidence based on orthology evidence used in manual assertion (ECO:0005544)
References: PMID 19029303